Pathway figure: CMT2D neuropathy is linked to the neomorphic binding activity of glycyl-tRNA synthetase
Paper: CMT2D neuropathy is linked to the neomorphic binding activity of glycyl-tRNA synthetase. Weiwei He, et al. Nature. 2015 Oct 29;526(7575):710-714. PMC4754353, F10
Possible Homo sapiens genes, matched automatically to the figure's text: NRP1, PGF, VEGFA, VEGFC, VEGFB, VEGFD

Caption: Left panel, GlyRSWT is a multifunctional protein with both intracellular and extracellular distributions. VEGF/Nrp1 signaling is an essential pathway for survival and function of motor neurons. (Note that VEGF may also act synergistically with other trophic factors, and/or maintains motor-function indirectly by acting on Nrp1 receptors on non-motor neurons.) Right panel, CMT2D mutations alter the conformation of GlyRS, enabling GlyRSCMT2D to bind Nrp1. This aberrant interaction antagonizes the binding of VEGF to Nrp1, contributing to motor defects in CMT2D. Our results do not exclude the possibility that GlyRSCMT2D may also interact with other extracellular and/or intracellular targets, related to CMT2D pathology.
